A KEGG ortholog group

Modules:
  Multidrug resistance, efflux pump MexJK-OprM (M00642)

Functional classification:
  KEGG Orthology (KO) > Brite Hierarchies > Protein families: signaling and cellular processes > Transporters
  KEGG Orthology (KO) > Brite Hierarchies > Protein families: signaling and cellular processes > Antimicrobial resistance genes
  Transporters > Other transporters > Electrochemical potential-driven transporters
  Antimicrobial resistance genes > Gene sets > Multipdrug resistance modules > Multidrug resistance, efflux pump MexJK-OprM

Name of this ortholog: multidrug efflux pump
KEGG ortholog K18303
Symbol: mexK

Genes in model organisms:
  Pseudomonas aeruginosa PAO1: PA3676

Cross-references:
  COG: COG0841
  TC: 2.A.6.2.17

References:
  Chuanchuen R et al. The MexJK efflux pump of Pseudomonas aeruginosa requires OprM for antibiotic efflux but not for efflux of triclosan. J Bacteriol 184:5036-44 (2002) PMID:12193619
  Depardieu F et al. Modes and modulations of antibiotic resistance gene expression. Clin Microbiol Rev 20:79-114 (2007) PMID:17223624
